arabitol
Mus musculus, Comparative Toxicogenomics Database, MeSH C014999

Interactions in context:
- TALDO1 gene mutant form results in increased abundance of arabitol (PMID 19436114)
